Organism: Rattus norvegicus
Source: CORUM
Purification: coimmunoprecipitation
Reference: PMID 23751499

Subunits (2):
- Igsf9b (immunoglobulin superfamily, member 9B): Protein turtle homolog B
- Nlgn2 (neuroligin 2): Neuroligin-2

Complex: Igsf9b-Nlgn2 complex
IgSF9b formed a weak complex with neuroligin 2 but not with neuroligin 1, which is consistent with its inhibitory synaptic localization.
Functions: inhibitory synapse assembly
